De novo SL biosynthetic pathway in S
Sphingolipids and Mitochondrial Function in Budding Yeast. Pieter Spincemaille, et al. Biochim Biophys Acta. ;1840(10):3131-3137. PMC4145010, F1

De novo SL biosynthetic pathway in S. cerevisiae. Myriocin inhibits SPT.
